Type: complex
Organism: Homo sapiens

Curated causal relations that act on it:
- nitric oxide (small molecule) up-regulates the activity of [this complex] by chemical activation.
  Evidence (PMID 15036565; Homo sapiens): One of the most biologically relevant actions of NO is its binding to the heme moiety in the heterodimeric enzyme, soluble guanylyl cyclase (sGC). Activation of sGC by NO results in the production of the second messenger molecule, 3′,5′-cyclic guanosine monophosphate (cGMP)
- GUCY1A1 (Guanylate cyclase soluble subunit alpha-1) is a component of [this complex].
  Evidence (PMID 10977868; Homo sapiens): This enzyme is a heterodimeric protein consisting of - and ²-subunits, and expression of both subunits is required for catalytic activity
- GUCY1B1 (Guanylate cyclase soluble subunit beta-1) is a component of [this complex].
  Evidence (PMID 10977868; Homo sapiens): This enzyme is a heterodimeric protein consisting of - and ²-subunits, and expression of both subunits is required for catalytic activity

Regulated entity: GUCY1A3-B3
Identifier: SIGNOR-C140
Members: GUCY1A1, GUCY1B1